Allergen extract (therapeutic)
KEGG drug D08770
Also called: Allergen extract (diagnostic)

Efficacy:
* Antiallergic, Diagnostic (allergen)

Classification:
* Anatomical Therapeutic Chemical (ATC) classification > V VARIOUS > V01 ALLERGENS > V01A ALLERGENS > V01AA Allergen extracts > V01AA20 Various
* Therapeutic category of drugs in Japan > 4  Agents affecting cellular function > 44  Allergic agents > 449  Miscellaneous > 4490  Miscellaneous
* Therapeutic category of drugs in Japan > 7  Agents not mainly for therapeutic purpose > 72  Intracorporeal diagnostic agents > 729  Miscellaneous > 7290  Miscellaneous
* New drug approvals in Japan [br08318.html] > Drugs with new active ingredients

Comment:
* Therapeutic category: 4490 7290
* ATC code: V01AA20
* Product: D08770<JP/US>

Cross-references:
* PubChem: 96025453
